pteridine-containing compound metabolic process (GO:0042558) - mitochondrial
GO-CAM causal activity model. Organism: Schizosaccharomyces pombe.
Gene products: abz1, abz2, ade9, dfr1, ecm31, fau1, flx1, fmt1, fol1, fol3, met7, met9, shm2

Activities in causal order:
1. aminodeoxychorismate synthase activity, enabled by abz1 [biological aspect of ancestor, sequence orthology: GO_REF:0000024, GO_REF:0000033]
   chorismate(2-) (located in cytosol) + L-glutamine zwitterion (located in cytosol) => L-glutamate(1-) (located in cytosol) + 4-amino-4-deoxychorismate(1-) (located in cytosol) [GO_REF:0000024, GO_REF:0000033]
   occurs in: cytosol [PMID 16823372]
   part of: folic acid biosynthetic process [GO_REF:0000024]

2. 4-amino-4-deoxychorismate lyase activity, enabled by abz2 [sequence orthology: GO_REF:0000024]
   4-amino-4-deoxychorismate(1-) (located in cytosol) => pyruvate (located in cytosol) + 4-aminobenzoate (located in cytosol) [GO_REF:0000024]
   occurs in: cytosol [PMID 16823372]
   part of: folic acid biosynthetic process [GO_REF:0000024]

3. 3-methyl-2-oxobutanoate hydroxymethyltransferase activity, enabled by ecm31 [biological aspect of ancestor, evidence: GO_REF:0000002, GO_REF:0000033]
   (6R)-5,10-methylenetetrahydrofolate(2-) (located in mitochondrion) + 3-methyl-2-oxobutanoate (located in mitochondrion) => (6S)-5,6,7,8-tetrahydrofolate(2-) (located in mitochondrion) + 2-dehydropantoate (located in mitochondrion) [GO_REF:0000002, GO_REF:0000033, PMID 12112238]
   occurs in: mitochondrion [PMID 16823372]
   part of: pantothenate biosynthetic process [GO_REF:0000002, GO_REF:0000033]

4. dihydroneopterin aldolase activity, enabled by fol1 [sequence similarity: GO_REF:0000024]
   7,8-dihydroneopterin (located in cytosol) => 2-amino-6-(hydroxymethyl)-7,8-dihydropteridin-4-one (located in cytosol) + glycolaldehyde (located in cytosol) [GO_REF:0000024]
   occurs in: cytosol [PMID 16823372]
   part of: folic acid biosynthetic process [GO_REF:0000024]

5. 2-amino-4-hydroxy-6-hydroxymethyldihydropteridine diphosphokinase activity, enabled by fol1 [sequence similarity: GO_REF:0000024]
   2-amino-6-(hydroxymethyl)-7,8-dihydropteridin-4-one (located in cytosol) => (7,8-dihydropterin-6-yl)methyl diphosphate(3-) (located in cytosol) [GO_REF:0000024]
   occurs in: cytosol [PMID 16823372]
   part of: folic acid biosynthetic process [GO_REF:0000024]

6. dihydropteroate synthase activity, enabled by fol1 [biological aspect of ancestor: GO_REF:0000033]
   input: (7,8-dihydropterin-6-yl)methyl diphosphate(3-) (located in cytosol) [GO_REF:0000033]; 4-aminobenzoate (located in cytosol) [GO_REF:0000033]
   occurs in: mitochondrial envelope [GO_REF:0000033]
   part of: folic acid biosynthetic process [GO_REF:0000024]
   provides input for step 7 (flx1 folic acid transmembrane transporter activity) [biological aspect of ancestor: GO_REF:0000033]

7. folic acid transmembrane transporter activity, enabled by flx1 [biological aspect of ancestor: GO_REF:0000033]
   occurs in: mitochondrion [PMID 16823372]
   output: 7,8-dihydropteroate (located in mitochondrial matrix) [GO_REF:0000033]
   part of: transmembrane transport (part of pteridine-containing compound metabolic process) [GO_REF:0000033]

8. dihydrofolate synthase activity, enabled by fol3 [biological aspect of ancestor: GO_REF:0000033]
   L-glutamate(1-) (located in mitochondrion) + 7,8-dihydropteroate (located in mitochondrial matrix) => dihydrofolate(2-) (located in mitochondrion) [GO_REF:0000033]
   occurs in: mitochondrion [PMID 16823372]
   part of: folic acid-containing compound biosynthetic process [GO_REF:0000033]

9. dihydrofolate reductase activity, enabled by dfr1 [biological aspect of ancestor, genetic interaction: GO_REF:0000033, PMID 8088538]
   dihydrofolate(2-) (located in mitochondrion) => (6S)-5,6,7,8-tetrahydrofolate(2-) (located in mitochondrion) [GO_REF:0000033, PMID 8088538]
   occurs in: mitochondrion [GO_REF:0000033]
   part of: folic acid metabolic process [GO_REF:0000033]

10. formate-tetrahydrofolate ligase activity, enabled by ade9 [sequence similarity: GO_REF:0000024]
   (6S)-5,6,7,8-tetrahydrofolate(2-) (located in mitochondrion) + formate (located in mitochondrion) => (6R)-10-formyltetrahydrofolate(2-) (located in mitochondrion) [GO_REF:0000024, GO_REF:0000033]
   occurs in: mitochondrion [PMID 16823372]
   part of: tetrahydrofolate interconversion [GO_REF:0000024]

11. tetrahydrofolylpolyglutamate synthase activity, enabled by fol3 [biological aspect of ancestor: GO_REF:0000033]
   (6S)-5,6,7,8-tetrahydrofolate(2-) (located in mitochondrion) + L-glutamate(1-) (located in mitochondrion) => (6S)-5,6,7,8-tetrahydrofolyl-poly(gamma-glutamate) macromolecule (located in mitochondrion) [GO_REF:0000033]
   occurs in: mitochondrion [PMID 16823372]
   part of: tetrahydrofolylpolyglutamate biosynthetic process [GO_REF:0000036]

12. tetrahydrofolylpolyglutamate synthase activity, enabled by met7 [biological aspect of ancestor: GO_REF:0000033]
   (6S)-5,6,7,8-tetrahydrofolate(2-) (located in mitochondrion) + L-glutamate(1-) (located in mitochondrion) => (6S)-5,6,7,8-tetrahydrofolyl-poly(gamma-glutamate) macromolecule (located in mitochondrion) [GO_REF:0000033]
   occurs in: mitochondrion [GO_REF:0000033]
   part of: tetrahydrofolylpolyglutamate biosynthetic process [GO_REF:0000033]

13. glycine hydroxymethyltransferase activity, enabled by shm2 [biological aspect of ancestor: GO_REF:0000033]
   (6S)-5,6,7,8-tetrahydrofolate(2-) (located in mitochondrion) + L-serine zwitterion (located in mitochondrion) => glycine zwitterion (located in mitochondrion) + (6R)-5,10-methylenetetrahydrofolate(2-) (located in mitochondrion) [GO_REF:0000033]
   occurs in: mitochondrion [PMID 16823372]
   part of: tetrahydrofolate metabolic process [GO_REF:0000033]

14. methylenetetrahydrofolate reductase [NAD(P)H] activity, enabled by met9 [biological aspect of ancestor, mutant phenotype: GO_REF:0000033, PMID 12112238]
   (6R)-5,10-methylenetetrahydrofolate(2-) (located in mitochondrion) => (6S)-5-methyltetrahydrofolate(2-) (located in mitochondrion) [GO_REF:0000033, PMID 12112238]
   occurs in: mitochondrion [GO_REF:0000024]
   part of: tetrahydrofolate interconversion [GO_REF:0000033]

15. methylenetetrahydrofolate dehydrogenase (NADP+) activity, enabled by ade9 [biological aspect of ancestor: GO_REF:0000033]
   (6R)-5,10-methylenetetrahydrofolate(2-) (located in mitochondrion) => (6R)-5,10-methenyltetrahydrofolate (located in mitochondrion) [GO_REF:0000033, PMID 12112238]
   occurs in: mitochondrion [PMID 16823372]
   part of: tetrahydrofolate interconversion [GO_REF:0000024]

16. 5-formyltetrahydrofolate cyclo-ligase activity, enabled by fau1 [biological aspect of ancestor: GO_REF:0000033]
   (6S)-5-formyltetrahydrofolate(2-) (located in mitochondrion) => (6R)-5,10-methenyltetrahydrofolate (located in mitochondrion) [GO_REF:0000033]
   occurs in: mitochondrion [GO_REF:0000033, PMID 16823372]
   part of: folic acid-containing compound biosynthetic process [GO_REF:0000033]

17. methenyltetrahydrofolate cyclohydrolase activity, enabled by ade9 [biological aspect of ancestor: GO_REF:0000033]
   (6R)-5,10-methenyltetrahydrofolate (located in mitochondrion) => (6R)-10-formyltetrahydrofolate(2-) (located in mitochondrion) [GO_REF:0000033]
   occurs in: mitochondrion [PMID 16823372]
   part of: tetrahydrofolate interconversion [GO_REF:0000024]

18. methionyl-tRNA formyltransferase activity, enabled by fmt1 [biological aspect of ancestor: GO_REF:0000033]
   input: (6R)-10-formyltetrahydrofolate(2-) (located in mitochondrion) [GO_REF:0000033]
   occurs in: mitochondrial matrix [GO_REF:0000036]
   part of: mitochondrial translational initiation [GO_REF:0000024]